A KEGG ortholog group

Reactions catalysed:
- Methanethiol + Oxygen + H2O <=> Hydrogen sulfide + Formaldehyde + Hydrogen peroxide (R01851)

Pathways:
- Sulfur metabolism (map00920)
- Metabolic pathways (map01100)
- Microbial metabolism in diverse environments (map01120)

Diseases:
- Extraoral halitosis due to MTO deficiency (H02485)

Functional classification:
- KEGG Orthology (KO) > Brite Hierarchies > Protein families: signaling and cellular processes > Exosome
- Enzymes > 1. Oxidoreductases > 1.8  Acting on a sulfur group of donors > 1.8.3  With oxygen as acceptor > 1.8.3.4  this ortholog
- Exosome > Exosomal proteins > Exosomal proteins of breast milk

The ortholog described above: methanethiol oxidase
KEGG ortholog K17285
Symbol: SELENBP1
EC: 1.8.3.4

Genes in model organisms:
- Homo sapiens (human): SELENBP1
- Mus musculus (house mouse): Selenbp1, Selenbp2
- Drosophila melanogaster (fruit fly): CG7966
- Caenorhabditis elegans (nematode): semo-1
- Arabidopsis thaliana (thale cress): SBP3, SBP1, SBP2
- Rattus norvegicus (rat): Selenbp1
- Danio rerio (zebrafish): selenbp1
- Oryza sativa japonica (Japanese rice): 4324333

Cross-references:
- GO: 0018549

References:
- Glatt SJ et al. Comparative gene expression analysis of blood and brain provides concurrent validation of SELENBP1 up-regulation in schizophrenia. Proc Natl Acad Sci U S A 102:15533-8 (2005) doi:10.1073/pnas.0507666102
- Porat A et al. A 56-kDa selenium-binding protein participates in intra-Golgi protein transport. J Biol Chem 275:14457-65 (2000) doi:10.1074/jbc.275.19.14457
- Pol A et al. Mutations in SELENBP1, encoding a novel human methanethiol oxidase, cause extraoral halitosis. Nat Genet 50:120-129 (2018) doi:10.1038/s41588-017-0006-7
